superoxide dismutase
Rhea reaction RHEA:20696 (part 1 of 2)

Enzyme classification: EC 1.15.1.1, superoxide dismutase
Equation: 2 superoxide + 2 H(+) = H2O2 + O2
Participants:
- 2 x superoxide: CHEBI:18421; formula O2, charge -1; SMILES [O][O-]
- 2 x H(+) [hydron]: CHEBI:15378; formula H, charge 1; SMILES [H+]
- H2O2 [hydrogen peroxide]: CHEBI:16240; formula H2O2, charge 0; SMILES OO
- O2 [dioxygen]: CHEBI:15379; formula O2, charge 0; SMILES O=O
Reaction SMILES (left to right): [O][O-].[O][O-].[H+].[H+]>>[H]OO[H].O=O
Status: approved, chemically balanced.
Gene Ontology function: GO:0004784 superoxide dismutase activity
Cross-references: M-CSA M0138; Reactome R-HSA-1222462.2; Reactome R-HSA-1222469.2; Reactome R-HSA-3299680.2; Reactome R-HSA-3299682.2; Reactome R-HSA-3299691.2; Reactome R-HSA-3777112.3; EcoCyc SUPEROX-DISMUT-RXN; MetaCyc SUPEROX-DISMUT-RXN; KEGG R00275

Enzymes curated in Swiss-Prot (456 proteins, 319 organisms):
- Aquifex pyrophilus: sodB, Superoxide dismutase [Fe] (Q9X6W9; experimental; PMID:9109405)
- Arabidopsis thaliana (Mouse-ear cress): CSD2, Superoxide dismutase [Cu-Zn] 2, chloroplastic (O78310); MSD1, Superoxide dismutase [Mn] 1, mitochondrial (O81235); FSD1, Superoxide dismutase [Fe] 1, chloroplastic (P21276; curator inference; PMID:23057508); CSD1, Superoxide dismutase [Cu-Zn] 1 (P24704); CSD3, Superoxide dismutase [Cu-Zn] 3 (Q9FK60); FSD3, Superoxide dismutase [Fe] 3, chloroplastic (Q9FMX0; experimental; PMID:18996978); FSD2, Superoxide dismutase [Fe] 2, chloroplastic (Q9LU64; experimental; PMID:18996978); MSD2, Superoxide dismutase [Mn] 2, mitochondrial (Q9LYK8)
- Aspergillus fumigatus (strain ATCC MYA-4609 / CBS 101355 / FGSC A1100 / Af293) (Neosartorya fumigata): sodB, Superoxide dismutase [Mn], mitochondrial (Q92450; by similarity); sod1, Cytoplasmic superoxide dismutase 1 (Q9Y8D9; physiological direction left-to-right; experimental; PMID:10655345, PMID:34468270)
- Aspergillus niger: sodC, Superoxide dismutase [Cu-Zn] (P85978; experimental; PMID:18395490); sodB, Superoxide dismutase [Mn], mitochondrial (Q3MSU9)
- Borreliella burgdorferi (strain ATCC 35210 / DSM 4680 / CIP 102532 / B31) (Borrelia burgdorferi): sod, Superoxide dismutase [Fe] (O30563; experimental; PMID:9353077)
- Bos taurus (Bovine): SOD1, Superoxide dismutase [Cu-Zn] (P00442; experimental; PMID:518876); SOD2, Superoxide dismutase [Mn], mitochondrial (P41976)
- Burkholderia sp: Superoxide dismutase [Fe] (D3KVM5; experimental; PMID:20480210)
- Caenorhabditis elegans: sod-2, Superoxide dismutase [Mn] 1, mitochondrial (P31161); sod-4, Extracellular superoxide dismutase [Cu-Zn] (P34461; physiological direction left-to-right; experimental; PMID:9628580); sod-1, Superoxide dismutase [Cu-Zn] (P34697; physiological direction left-to-right; experimental; PMID:16234242); sod-3, Superoxide dismutase [Mn] 2, mitochondrial (P41977)
- Candida albicans (strain SC5314 / ATCC MYA-2876) (Yeast): SOD6, Cell surface superoxide dismutase [Cu-Zn] 6 (Q5ACV9); SOD4, Cell surface superoxide dismutase [Cu-Zn] 4 (Q5AD05); SOD5, Cell surface Cu-only superoxide dismutase 5 (Q5AD07; experimental; PMID:24711423)
- Cupriavidus metallidurans (strain ATCC 43123 / DSM 2839 / NBRC 102507 / CH34) (Ralstonia metallidurans): chrC, Superoxide dismutase [Fe] (P17550; experimental; PMID:12471500)
- Drosophila melanogaster (Fruit fly): Sod1, Superoxide dismutase [Cu-Zn] (P61851; curator inference; PMID:18948262); Sod2, Superoxide dismutase [Mn], mitochondrial (Q00637); Sod3, Extracellular superoxide dismutase [Cu-Zn] (Q7JR71; experimental; PMID:21635891, PMID:25339624)
- Escherichia coli (strain K12): sodA, Superoxide dismutase [Mn] (P00448); sodC, Superoxide dismutase [Cu-Zn] (P0AGD1; experimental; PMID:7929223, PMID:8626323); sodB, Superoxide dismutase [Fe] (P0AGD3; experimental; PMID:9125513)
- Halobacterium salinarum (strain ATCC 700922 / JCM 11081 / NRC-1) (Halobacterium halobium): sod2, Superoxide dismutase [Mn] 2 (P09224); sod1, Superoxide dismutase [Mn] 1 (P09737; experimental; PMID:3104309, PMID:3341765)
- Homo sapiens (Human): SOD1, Superoxide dismutase [Cu-Zn] (P00441; experimental; PMID:24140062, PMID:18948262); SOD2, Superoxide dismutase [Mn], mitochondrial (P04179; experimental; PMID:10334867, PMID:10852710, PMID:11580280, PMID:19265433, PMID:8605177, PMID:9537987, PMID:9537988); SOD3, Extracellular superoxide dismutase [Cu-Zn] (P08294; experimental; PMID:15761197); CYGB, Cytoglobin (Q8WWM9; physiological direction left-to-right; experimental; PMID:34930834)
- Methylosinus trichosporium (strain ATCC 35070 / NCIMB 11131 / ACM 3311 / UNIQEM 75 / OB3b): mbnA, Methanobactin mb-OB3b (E3YBA4; experimental; PMID:18372044)
- Mus musculus (Mouse): Sod3, Extracellular superoxide dismutase [Cu-Zn] (O09164; experimental; PMID:15761197, PMID:16371425); Sod1, Superoxide dismutase [Cu-Zn] (P08228; by similarity); Sod2, Superoxide dismutase [Mn], mitochondrial (P09671); Cygb, Cytoglobin (Q9CX80; physiological direction left-to-right; experimental; PMID:34930834)
- Mycobacterium tuberculosis (strain ATCC 25618 / H37Rv): sodB, Superoxide dismutase [Fe] (P9WGE7; experimental; PMID:1904126, PMID:9933629); sodC, Superoxide dismutase [Cu-Zn] (P9WGE9)
- Olea europaea (Common olive): Superoxide dismutase [Cu-Zn] 1 (P80740); OLE5, Superoxide dismutase [Cu-Zn] 2 (Q8L5E0; experimental; PMID:15785077)
- Onchocerca volvulus: sod-1, Superoxide dismutase [Cu-Zn] (P24706); sod-2, Superoxide dismutase [Mn], mitochondrial (P41981); sod-4, Extracellular superoxide dismutase [Cu-Zn] (Q07449; experimental; PMID:9274879)
- Oryza sativa subsp. japonica (Rice): SODCC2, Superoxide dismutase [Cu-Zn] 2 (P28757); SODCP, Superoxide dismutase [Cu-Zn], chloroplastic (P93407); SODCC1, Superoxide dismutase [Cu-Zn] 1 (Q0DRV6); SODA, Superoxide dismutase [Mn], mitochondrial (Q43008); Os06g0115400, Superoxide dismutase [Fe] 1, chloroplastic (Q5VRL3); Os06g0143000, Superoxide dismutase [Fe] 2, chloroplastic (Q5VSB7; physiological direction left-to-right; experimental; PMID:10192910)
- Plasmodium falciparum (isolate 3D7): SODB, Superoxide dismutase [Fe] (Q8IAY6; experimental; PMID:17020617)
- Plasmodium falciparum (isolate HB3): SODB, Superoxide dismutase [Fe] (Q27740; experimental; PMID:8920001)
- Propionibacterium freudenreichii subsp. shermanii: sodA, Superoxide dismutase [Mn/Fe] (P80293; physiological direction left-to-right; experimental; PMID:7575431)
- Pseudoalteromonas translucida (strain TAC 125): sodB, Superoxide dismutase [Fe] (P84612; experimental; PMID:16713057)
- Pseudohumicola debertoldii (Humicola lutea): Superoxide dismutase [Cu-Zn] (P83684; experimental; PMID:11390695)
- Pseudomonas aeruginosa (strain ATCC 15692 / DSM 22644 / CIP 104116 / JCM 14847 / LMG 12228 / 1C / PRS 101 / PAO1): sodB, Superoxide dismutase [Fe] (P53641; experimental; PMID:8244935, PMID:8806672); sodA, Superoxide dismutase [Mn] (P53652; experimental; PMID:8244935, PMID:8806672)
- Rattus norvegicus (Rat): Sod1, Superoxide dismutase [Cu-Zn] (P07632; physiological direction left-to-right; curator inference; PMID:2703531); Sod2, Superoxide dismutase [Mn], mitochondrial (P07895); Sod3, Extracellular superoxide dismutase [Cu-Zn] (Q08420; physiological direction left-to-right; experimental; PMID:8227019); Cygb, Cytoglobin (Q921A4; physiological direction left-to-right; by similarity)
- Staphylococcus aureus (strain NCTC 8325 / PS 47): sodA, Superoxide dismutase [Mn] 1 (P0A0J3; experimental; PMID:10383955, PMID:11344148, PMID:11948161); sodM, Superoxide dismutase [Mn/Fe] 2 (Q2G261; physiological direction left-to-right; curator inference; PMID:11344148, PMID:11948161)
- Virgibacillus halodenitrificans (Bacillus halodenitrificans): sodA, Superoxide dismutase [Mn] (Q7SIC3; experimental; PMID:12713952)
- Zingiber officinale (Ginger) (Amomum zingiber): Superoxide dismutase [Cu-Zn] (C0HK70; experimental; PMID:28185046)
- Acidianus ambivalens (Desulfurolobus ambivalens): sod, Superoxide dismutase [Fe] (Q9P9L3)
- Acinetobacter baylyi (strain ATCC 33305 / BD413 / ADP1): sodA, Superoxide dismutase [Mn] (Q59094)
- Actinobacillus pleuropneumoniae (Haemophilus pleuropneumoniae): sodC, Superoxide dismutase [Cu-Zn] (P24702)
- Aeropyrum pernix (strain ATCC 700893 / DSM 11879 / JCM 9820 / NBRC 100138 / K1): sod, Superoxide dismutase [Mn/Fe] (Q9Y8H8; physiological direction left-to-right; by similarity)
- Agaricus bisporus (White button mushroom): sod, Superoxide dismutase [Mn], mitochondrial (Q9P4T6; by similarity)
- Aggregatibacter actinomycetemcomitans (Actinobacillus actinomycetemcomitans) (Haemophilus actinomycetemcomitans): sodC, Superoxide dismutase [Cu-Zn] (Q59081)
- Alternaria alternata (Alternaria rot fungus) (Torula alternata): Superoxide dismutase [Mn], mitochondrial (P86254; by similarity)
- Anabaena sp. (strain L31): sodB, Superoxide dismutase [Fe] (P83157; curator inference)
- Ananas comosus (Pineapple) (Ananas ananas): SOD1, Superoxide dismutase [Cu-Zn] (Q9SQL5)
- Apostichopus californicus (California sea cucumber) (Parastichopus californicus): Superoxide dismutase [Mn], mitochondrial (P28766)
- Aquarana catesbeiana (American bullfrog) (Rana catesbeiana): sod1, Superoxide dismutase [Cu-Zn] (P23417); Superoxide dismutase [Mn], mitochondrial (P36215)
- Aquifex aeolicus (strain VF5): sodC2, Superoxide dismutase [Cu-Zn] 2 (O66602); sodC1, Superoxide dismutase [Cu-Zn] 1 (O67149); sodB, Superoxide dismutase [Fe] (O67470)
- Aspergillus flavus: sodC, Superoxide dismutase [Cu-Zn] (Q8X1S6; by similarity)
- Aspergillus japonicus: sodC, Superoxide dismutase [Cu-Zn] (Q12548; by similarity)
- Aspergillus nidulans (strain FGSC A4 / ATCC 38163 / CBS 112.46 / NRRL 194 / M139) (Emericella nidulans): sodA, Superoxide dismutase [Cu-Zn] (Q9HEY7; by similarity)
- Aspergillus niger (strain ATCC MYA-4892 / CBS 513.88 / FGSC A1513): sodC, Superoxide dismutase [Cu-Zn] (A2QMY6; by similarity)
- Aspergillus oryzae (strain ATCC 42149 / RIB 40) (Yellow koji mold): sodC, Superoxide dismutase [Cu-Zn] (Q877B5; by similarity); sodB, Superoxide dismutase [Mn], mitochondrial (Q877B6; by similarity)
- Autographa californica nuclear polyhedrosis virus (AcMNPV): SOD, Putative superoxide dismutase [Cu-Zn] (P24705)
- Babesia bovis: SODB, Superoxide dismutase [Fe] (O15905)
- Bacillus anthracis: sodA2, Superoxide dismutase [Mn] 2 (Q81JK8); sodA1, Superoxide dismutase [Mn] 1 (Q81LW0)
- Bacillus caldotenax: sodA, Superoxide dismutase [Mn] (P28760)
- Bacillus cereus: Superoxide dismutase [Mn/Fe] (P83076; by similarity)
- Bacillus cereus (strain ATCC 14579 / DSM 31 / CCUG 7414 / JCM 2152 / NBRC 15305 / NCIMB 9373 / NCTC 2599 / NRRL B-3711): sodA2, Superoxide dismutase [Mn] 2 (Q814I6); sodA1, Superoxide dismutase [Mn] 1 (Q818I1)
- Bacillus subtilis (strain 168): sodF, Probable superoxide dismutase [Fe] (O35023); sodA, Superoxide dismutase [Mn] (P54375)
- Bacteroides fragilis (strain YCH46): sodB, Superoxide dismutase [Fe] (P53638)
- Bombyx mori (Silk moth): Superoxide dismutase [Cu-Zn] (P82205; by similarity)
- Bordetella pertussis (strain Tohama I / ATCC BAA-589 / NCTC 13251): sodB, Superoxide dismutase [Fe] (P37369); sodA, Superoxide dismutase [Mn] (P53642)
- Bos grunniens (Wild yak) (Bos mutus grunniens): SOD1, Superoxide dismutase [Cu-Zn] (Q52RN5; by similarity)
- Botrytis cinerea (Noble rot fungus) (Botryotinia fuckeliana): sod1, Superoxide dismutase [Cu-Zn] (Q70Q35; by similarity)
- Branchiostoma floridae (Florida lancelet) (Amphioxus): Superoxide dismutase [Mn], mitochondrial (P28761)
- Brassica juncea (Indian mustard) (Sinapis juncea): SODCC1, Superoxide dismutase [Cu-Zn] 1 (Q42611); SODCC2, Superoxide dismutase [Cu-Zn] 2 (Q42612)
- Brassica oleracea var. capitata (Cabbage): SODCC, Superoxide dismutase [Cu-Zn] (P09678)
- Brucella abortus biovar 1 (strain 9-941): sodC, Superoxide dismutase [Cu-Zn] (P15453)
- Brucella melitensis biotype 1 (strain ATCC 23456 / CCUG 17765 / NCTC 10094 / 16M): sodC, Superoxide dismutase [Cu-Zn] (P66826)
- Brucella suis biovar 1 (strain 1330): sodC, Superoxide dismutase [Cu-Zn] (P66827)
- Brugia pahangi (Filarial nematode worm): SODC, Superoxide dismutase [Cu-Zn] (P41962); Extracellular superoxide dismutase [Cu-Zn] (P41963)
- Buchnera aphidicola subsp. Acyrthosiphon pisum (strain APS) (Acyrthosiphon pisum symbiotic bacterium): sodA, Superoxide dismutase [Mn] (P57286)
- Buchnera aphidicola subsp. Baizongia pistaciae (strain Bp): sodA, Superoxide dismutase [Mn] (Q89AR7)
- Buchnera aphidicola subsp. Schizaphis graminum (strain Sg): sodA, Superoxide dismutase [Mn] (Q8K9V4)
- Caenorhabditis briggsae: sod-1, Superoxide dismutase [Cu-Zn] (A8XCP3; by similarity)
- Callithrix jacchus (White-tufted-ear marmoset) (Simia Jacchus): SOD2, Superoxide dismutase [Mn], mitochondrial (Q8HXP0); SOD1, Superoxide dismutase [Cu-Zn] (Q8HXP8; by similarity)
- Camelus dromedarius (Dromedary) (Arabian camel): SOD1, Superoxide dismutase [Cu-Zn] (H6BDU4; by similarity)
- Campylobacter coli: sodB, Superoxide dismutase [Fe] (P53639)
- Campylobacter jejuni subsp. jejuni serotype O:2 (strain ATCC 700819 / NCTC 11168): sodB, Superoxide dismutase [Fe] (Q0PBW9)
- Campylobacter jejuni subsp. jejuni serotype O:23/36 (strain 81-176): sodB, Superoxide dismutase [Fe] (A1VXQ2)
- Candida albicans (Yeast): SOD2, Superoxide dismutase [Mn], mitochondrial (O13401; by similarity); SOD1, Superoxide dismutase [Cu-Zn] (O59924; by similarity)
- Candida glabrata (strain ATCC 2001 / BCRC 20586 / JCM 3761 / NBRC 0622 / NRRL Y-65 / CBS 138) (Yeast) (Nakaseomyces glabratus): SOD1, Superoxide dismutase [Cu-Zn] (Q6FWL5; by similarity)
- Canis lupus familiaris (Dog) (Canis familiaris): SOD2, Superoxide dismutase [Mn], mitochondrial (P54712); SOD1, Superoxide dismutase [Cu-Zn] (Q8WNN6; by similarity)
- Capra hircus (Goat): SOD1, Superoxide dismutase [Cu-Zn] (Q5FB29; by similarity)
- Capsicum annuum (Capsicum pepper): SODCC, Superoxide dismutase [Cu-Zn] (O22373); SODA, Superoxide dismutase [Mn], mitochondrial (O49066)
- Caretta caretta (Loggerhead sea turtle): Superoxide dismutase [Cu-Zn] (P80174)
- Carica papaya (Papaya): SODCC, Superoxide dismutase [Cu-Zn] (O65768)
- Caulobacter vibrioides (strain ATCC 19089 / CIP 103742 / CB 15) (Caulobacter crescentus): sodC, Superoxide dismutase [Cu-Zn] (P20379)
- Cavia porcellus (Guinea pig): SOD1, Superoxide dismutase [Cu-Zn] (P33431; by similarity); SOD2, Superoxide dismutase [Mn], mitochondrial (P49114)
- Ceratitis capitata (Mediterranean fruit fly) (Tephritis capitata): Sod1, Superoxide dismutase [Cu-Zn] (P28755)
- Cervus elaphus (Red deer): SOD1, Superoxide dismutase [Cu-Zn] (O46412; by similarity)
- Charybdis feriata (Crucifix crab) (Cancer feriatus): Superoxide dismutase [Mn], mitochondrial (O96347)
- Chlamydia muridarum (strain MoPn / Nigg): sodA, Superoxide dismutase [Mn] (Q9PKA0)
- Chlamydia pneumoniae (Chlamydophila pneumoniae): sodA, Superoxide dismutase [Mn] (Q9Z9C4)
- Chlamydia trachomatis serovar D (strain ATCC VR-885 / DSM 19411 / UW-3/Cx): sodA, Superoxide dismutase [Mn] (O84296)
- Chlamydomonas reinhardtii (Chlamydomonas smithii): SODA, Superoxide dismutase [Mn], mitochondrial (Q42684)
- Chymomyza amoena: Sod, Superoxide dismutase [Cu-Zn] (Q07182)
- Claviceps purpurea (strain 20.1) (Ergot fungus) (Sphacelia segetum): SOD1, Superoxide dismutase [Cu-Zn] (Q96VL0; by similarity)
- Colletotrichum gloeosporioides (Anthracnose fungus) (Glomerella cingulata): SOD1, Superoxide dismutase [Cu-Zn] (O94178; by similarity)
- Cordyceps militaris (Caterpillar fungus) (Clavaria militaris): SOD1, Superoxide dismutase [Cu-Zn] (Q8J0N2; by similarity)
- Cordyceps tenuipes (Entomopathogenic fungus) (Isaria tenuipes): SOD1, Superoxide dismutase [Cu-Zn] (Q8J0N3; by similarity)
- Corynebacterium diphtheriae (strain ATCC 700971 / NCTC 13129 / Biotype gravis): sodA, Superoxide dismutase [Mn] (P42821)
- Coxiella burnetii (strain RSA 493 / Nine Mile phase I): sodB, Superoxide dismutase [Fe] (P19685)
- Cryptococcus gattii (Filobasidiella gattii) (Cryptococcus bacillisporus): SOD1, Superoxide dismutase [Cu-Zn] (Q9C0N4; by similarity)
- Cryptococcus neoformans (strain H99 / ATCC 208821 / CBS 10515 / FGSC 9487) (Cryptococcus neoformans var. grubii serotype A): SOD1, Superoxide dismutase [Cu-Zn] (J9VLJ9; curator inference; PMID:12496163, PMID:16524904); SOD2, Superoxide dismutase [Mn], mitochondrial (J9VWW9; curator inference; PMID:33567338)
- Danio rerio (Zebrafish) (Brachydanio rerio): sod1, Superoxide dismutase [Cu-Zn] (O73872; by similarity); cygb2, Cytoglobin-2 (Q575S8; physiological direction left-to-right; by similarity); cygb1, Cytoglobin-1 (Q8UUR3; physiological direction left-to-right; by similarity)
- Debaryomyces hansenii (Yeast) (Torulaspora hansenii): Superoxide dismutase [Cu-Zn] 2 (P82902; by similarity)
- Debaryomyces hansenii (strain ATCC 36239 / CBS 767 / BCRC 21394 / JCM 1990 / NBRC 0083 / IGC 2968) (Yeast) (Torulaspora hansenii): SOD1, Superoxide dismutase [Cu-Zn] 1 (O42724; by similarity); DEHA2E01232g, Probable superoxide dismutase [Mn], mitochondrial (Q6BQZ1; by similarity)
- Deinococcus radiodurans (strain ATCC 13939 / DSM 20539 / JCM 16871 / CCUG 27074 / LMG 4051 / NBRC 15346 / NCIMB 9279 / VKM B-1422 / R1): sodC, Superoxide dismutase [Cu-Zn] (Q9RU48); sodA, Superoxide dismutase [Mn] (Q9RUV2)
- Delftia acidovorans (Pseudomonas acidovorans) (Comamonas acidovorans): Superoxide dismutase [Mn/Fe] (P83707; by similarity)
- Desulfovibrio desulfuricans: sodA, Superoxide dismutase [Mn] (P11419)
- Dictyostelium discoideum (Social amoeba): sodE, Superoxide dismutase [Cu-Zn] 5 (Q54G70); sodB, Extracellular superoxide dismutase [Cu-Zn] 2 (Q54RN1); sodC, Extracellular superoxide dismutase [Cu-Zn] 3 (Q54RQ1); sodD, Superoxide dismutase [Cu-Zn] 4 (Q54TU5); sodF, Probable superoxide dismutase [Cu-Zn] 6 (Q54TW8); sod2, Superoxide dismutase [Mn], mitochondrial (Q55BJ9); sodA, Superoxide dismutase [Cu-Zn] 1 (Q55GQ5)
- Dirofilaria immitis (Canine heartworm): Extracellular superoxide dismutase [Cu-Zn] (P41974)
- Drechslerella dactyloides (Nematode-trapping fungus) (Arthrobotrys dactyloides): Superoxide dismutase [Mn/Fe] (P83289; by similarity)
- Drosophila busckii (Fruit fly): Sod1, Superoxide dismutase [Cu-Zn] (P54407; by similarity)
- Drosophila erecta (Fruit fly): Sod1, Superoxide dismutase [Cu-Zn] (Q9U4X4; by similarity)
- Drosophila madeirensis (Fruit fly): Sod1, Superoxide dismutase [Cu-Zn] (Q95081; by similarity)
- Drosophila mauritiana (Fruit fly): Sod1, Superoxide dismutase [Cu-Zn] (P61853; by similarity)
- Drosophila miranda (Fruit fly): Sod1, Superoxide dismutase [Cu-Zn] (Q95079; by similarity)
- Drosophila obscura (Fruit fly): Sod1, Superoxide dismutase [Cu-Zn] (Q95085; by similarity)
- Drosophila orena (Fruit fly): Sod1, Superoxide dismutase [Cu-Zn] (Q9U4X5; by similarity)
- Drosophila persimilis (Fruit fly): Sod1, Superoxide dismutase [Cu-Zn] (Q95088; by similarity)
- Drosophila pseudoobscura bogotana (Fruit fly): Sod1, Superoxide dismutase [Cu-Zn] (Q95087; by similarity)
- Drosophila pseudoobscura pseudoobscura (Fruit fly): Sod1, Superoxide dismutase [Cu-Zn] (Q95086; by similarity)
- Drosophila sechellia (Fruit fly): Sod1, Superoxide dismutase [Cu-Zn] (P61854; by similarity)
- Drosophila simulans (Fruit fly): Sod1, Superoxide dismutase [Cu-Zn] (P61852; by similarity)
- Drosophila teissieri (Fruit fly): Sod1, Superoxide dismutase [Cu-Zn] (Q9U4X2; by similarity)
- Drosophila tolteca (Fruit fly): Sod1, Superoxide dismutase [Cu-Zn] (Q95095; by similarity)
- Drosophila virilis (Fruit fly): Sod1, Superoxide dismutase [Cu-Zn] (P10791; by similarity)
- Drosophila willistoni (Fruit fly): Sod1, Superoxide dismutase [Cu-Zn] (P41973; by similarity)
- Drosophila yakuba (Fruit fly): Sod1, Superoxide dismutase [Cu-Zn] (Q9U4X3; by similarity)
- Entamoeba histolytica (strain ATCC 30459 / HM-1:IMSS / ABRM): SODB, Superoxide dismutase [Fe] (P34107)
- Enterococcus faecalis (strain ATCC 700802 / V583): sodA, Superoxide dismutase [Fe] (Q838I4)
- Eptatretus stoutii (Pacific hagfish): Superoxide dismutase [Mn], mitochondrial (P28762)
- Equus caballus (Horse): SOD1, Superoxide dismutase [Cu-Zn] (P00443; by similarity); SOD2, Superoxide dismutase [Mn], mitochondrial (Q9XS41)
- Eremothecium gossypii (strain ATCC 10895 / CBS 109.51 / FGSC 9923 / NRRL Y-1056) (Yeast) (Ashbya gossypii): SOD1, Superoxide dismutase [Cu-Zn] (Q751L8; by similarity)
- Escherichia coli O157:H7: sodC, Superoxide dismutase [Cu-Zn] (P0AGD2); sodB, Superoxide dismutase [Fe] (P0AGD5); sodA, Superoxide dismutase [Mn] (P66828)
- Escherichia coli O6:H1 (strain CFT073 / ATCC 700928 / UPEC): sodB, Superoxide dismutase [Fe] (P0AGD4)
- Francisella tularensis subsp. holarctica (strain LVS): sodC, Superoxide dismutase [Cu-Zn] (Q59448)
- Gallus gallus (Chicken): SOD1, Superoxide dismutase [Cu-Zn] (P80566; by similarity)
- Ganoderma microsporum: Superoxide dismutase [Mn], mitochondrial (Q92429; by similarity)
- Geobacillus stearothermophilus (Bacillus stearothermophilus): sodA, Superoxide dismutase [Mn] (P00449)
- Glossina morsitans morsitans (Savannah tsetse fly): Sod2, Superoxide dismutase [Mn], mitochondrial (Q694A3)
- Glycine max (Soybean) (Glycine hispida): SODB, Superoxide dismutase [Fe], chloroplastic (P28759); SOD1, Superoxide dismutase [Cu-Zn] (Q7M1R5)
- Haemonchus contortus (Barber pole worm): SOD, Extracellular superoxide dismutase [Cu-Zn] (P51547); SOD, Superoxide dismutase [Cu-Zn] (Q27666)
- Haemophilus ducreyi (strain 35000HP / ATCC 700724): sodA, Superoxide dismutase [Mn] (O30826); sodC, Superoxide dismutase [Cu-Zn] (Q59452)
- Haemophilus influenzae (strain ATCC 51907 / DSM 11121 / KW20 / Rd): sodA, Superoxide dismutase [Mn] (P43725)
- Haemophilus parainfluenzae: sodC, Superoxide dismutase [Cu-Zn] (P25842)
- Halalkalibacterium halodurans (strain ATCC BAA-125 / DSM 18197 / FERM 7344 / JCM 9153 / C-125) (Bacillus halodurans): sodA, Superoxide dismutase [Mn] (Q9KD10)
- Haloarcula hispanica: sod, Superoxide dismutase [Mn] (O08459)
- Haloarcula marismortui (strain ATCC 43049 / DSM 3752 / JCM 8966 / VKM B-1809) (Halobacterium marismortui): sod, Superoxide dismutase [Mn] (Q03302)
- Halocynthia roretzi (Sea squirt) (Cynthia roretzi): Superoxide dismutase [Cu-Zn] (P81926)
- Haloferax mediterranei (Halobacterium mediterranei): sod2, Superoxide dismutase [Mn] 2 (O08460); sod1, Superoxide dismutase [Mn] 1 (O08461)
- Haloferax volcanii (strain ATCC 29605 / DSM 3757 / JCM 8879 / NBRC 14742 / NCIMB 2012 / VKM B-1768 / DS2) (Halobacterium volcanii): sod1, Superoxide dismutase [Mn] 1 (Q03300); sod2, Superoxide dismutase [Mn] 2 (Q03301)
- Helicobacter pylori (strain ATCC 700392 / 26695) (Campylobacter pylori): sodB, Superoxide dismutase [Fe] (P43312)
- Helicobacter pylori (strain J99 / ATCC 700824) (Campylobacter pylori J99): sodB, Superoxide dismutase [Fe] (Q9ZKE6)
- Hevea brasiliensis (Para rubber tree) (Siphonia brasiliensis): SODA, Superoxide dismutase [Mn], mitochondrial (P35017)
- Hordeum vulgare (Barley): SODA, Superoxide dismutase [Mn], mitochondrial (P28524); Superoxide dismutase [Cu-Zn] (P34936)
- Hylobates lar (Lar gibbon) (White-handed gibbon): SOD2, Superoxide dismutase [Mn], mitochondrial (Q8HXP5); SOD1, Superoxide dismutase [Cu-Zn] (Q8HXQ3; by similarity)
